Pathway figure: IRF7 gene expression circuit
Paper: A new efficient approach to fit stochastic models on the basis of high-throughput experimental data using a model of IRF7 gene expression as case study. Luis U. Aguilera, et al. BMC Syst Biol. 2017;11:26. PMC5322793, F4

Caption: IRF7 gene expression circuit. a In viral infected cells IRF7 gene expression is induced after IFN stimulation by the JAK-STAT signaling pathway. The IRF7 promoter activation is governed by the binding of IRF7 dimer and ISGF3 to the promoter DNA binding sites (ISRE and IRFE). IRF7 promoter activation leads to the transcription of IRF7 mRNA and subsequent its translation to produce the IRF7 protein. Notice that the IRF7 production and subsequently phosphorylation and dimerization leads to the binding to its own DNA binding site, resulting in the production of more IRF7, making in this way a positive feedback loop. b A simplified system representing the IRF7 gene expression dynamics is given. Here, the promoter transitions between active/basal states (Pa/Po), the gene transcription and translation processes are represented as solid black lines as well as the feedback loop in the system
